GYS1: pathway-derived functional interactions
Reactome functional interaction network. Organism: Homo sapiens.

- GYS1 acts on and is acted on by [catalysis, same complex, shared input] EPM2A, GYG1, PPP1R3C.
- GYS1 is acted on by [activation, catalysis] GSK3B.
- GYS1 is acted on by [catalysis] GBE1, GSK3A, NHLRC1.
- GYS1 is acted on by [expression control] CTCF.
- GYS1 is functionally linked, without direction, to [shared input] RPS27A, UBA52, UBB, UBC.